Signalling family: GCG signalling
Organism: Homo sapiens
Source: CellChatDB v2

Ligand -> receptor pairs (+ joins subunits):
1. GCG -> GCGR (secreted signaling; KEGG: hsa04080)
2. GCG -> GLP1R (secreted signaling; KEGG: hsa04080)
3. GCG -> GLP2R (secreted signaling; KEGG: hsa04080)

Ligand-side genes: GCG (Pro-glucagon)
Receptor genes: GCGR (Glucagon receptor); GLP1R (Glucagon-like peptide 1 receptor); GLP2R (Glucagon-like peptide 2 receptor)